MICALL2 (Homo sapiens): relations recorded in Comparative Toxicogenomics Database
Pathway Commons computed the links between genes from records about chemicals. Many just mean that two genes share a chemical or a treatment in the cited papers.

MICALL2 has its expression controlled by INS [PMID 28628672].
MICALL2 is affected by 17beta-estradiol [PMID 20106945]; 3-isobutyl-1-methyl-7H-xanthine [PMID 28628672]; 4,4'-sulfonyldiphenol [PMID 28628672]; Arsenic [PMID 25304211]; FR900359 [PMID 37730182]; Licochalcone B [PMID 33647349]; N(alpha)-methyl-L-tryptophan [PMID 31054353]; aflatoxin B1 [PMID 20106945, 21641981, 33354967]; amiodarone [PMID 19774075]; aristolochic acid A [PMID 33212167]; avobenzone [PMID 31016361]; benzo[a]pyrene [PMID 26238291, 27901495, 32234424]; bisphenol A [PMID 25047013, 30816183, 31601247, 32528016]; bisphenol F [PMID 28628672]; caffeine [PMID 35688186]; cisplatin [PMID 27594783]; clothianidin [PMID 29044138]; coumestrol [PMID 19167446]; cyclosporin A [PMID 20106945]; dexamethasone [PMID 28628672]; doxorubicin [PMID 29803840]; ethyl methanesulfonate [PMID 23649840]; formaldehyde [PMID 23649840]; indometacin [PMID 28628672]; methyl methanesulfonate [PMID 23649840].
MICALL2 is affected by quercetin [PMID 21632981]; sodium arsenite [PMID 34032870]; sunitinib [PMID 31533062]; trichostatin A [PMID 28542535]; urethane [PMID 28818685]; valproic acid [PMID 29154799].